Short QT Syndrome 1
Organism: Homo sapiens
Source: DisGeNet, disease

Members (4):
- CACNA2D1, KCNH2, KCNJ2, KCNQ1